conserved hypothetical protein (PA4438); also called yhcM

Organism: Pseudomonas aeruginosa PAO1
Location: Cytoplasmic
Specific function: ATP binding